Other reactions

ModelSEED model template for core metabolism, version 6. Each reaction is followed by the functional roles that bring it into a model.

2 H+ + 2 Reducedferredoxin <=> 2 Oxidizedferredoxin + H2 (rxn05759; conditional)
  requires: (Periplasmic [FeFe] hydrogenase small subunit (EC 1.12.7.2) AND [FeFe] hydrogenase, cytoplasmic, one subunit form (EC 1.12.7.2) AND Periplasmic [FeFe] hydrogenase large subunit (EC 1.12.7.2)) OR (Periplasmic [Fe] hydrogenase small subunit (EC 1.12.7.2) AND Periplasmic [Fe] hydrogenase large subunit (EC 1.12.7.2) AND Membrane bound hydrogenase, NiFe-hydrogenase large subunit MbhL (EC 1.12.7.2) AND [Fe] hydrogenase, cytoplasmic, one subunit form (EC 1.12.7.2)) OR (Energy-conserving hydrogenase (ferredoxin), subunit D AND Energy-conserving hydrogenase (ferredoxin), subunit A AND Energy-conserving hydrogenase (ferredoxin), subunit F AND Energy-conserving hydrogenase (ferredoxin), subunit B AND Energy-conserving hydrogenase (ferredoxin), subunit C AND Energy-conserving hydrogenase (ferredoxin), subunit E) OR Membrane bound hydrogenase, NiFe-hydrogenase small subunit MbJ OR Membrane bound hydrogenase, NiFe-hydrogenase MbhK
Methanophenazine [cytosol] + H2 [cytosol] + 2 H+ [cytosol] <=> Dihydromethanophenazine [cytosol] + 2 H+ [extracellular] (rxn15961; conditional)
  requires: Methanophenazine hydrogenase large subunit (EC 1.12.98.3) AND Methanophenazine hydrogenase cytochrome b subunit (EC 1.12.98.3) AND Methanophenazine hydrogenase small subunit precursor (EC 1.12.98.3)
Formate + H+ => CO2 + H2 (rxn08518; gapfilling)
  requires: Formate hydrogenlyase subunit 5 AND Formate hydrogenlyase subunit 3 AND Formate hydrogenlyase subunit 4 AND Formate hydrogenlyase subunit 2 AND Formate hydrogenlyase subunit 6 AND Formate hydrogenlyase subunit 7
Succinate + Propionyl-CoA <=> Succinyl-CoA + Propionate (rxn09174; gapfilling)
  requires: Propionyl-CoA:succinyl-CoA transferase
2 H+ [cytosol] + Nitrite [extracellular] + Cytochrome c2+ [cytosol] => H2O [cytosol] + NO [extracellular] + Cytochrome c3+ [cytosol] (rxn14428; conditional)
  requires: Cytochrome cd1 nitrite reductase (EC:1.7.2.1) OR Copper-containing nitrite reductase (EC 1.7.2.1) OR Nitrite reductase (EC 1.7.2.1)
H+ + H4MPT + Formyl-methanofurans => 5-Formyl-H4MPT + Methanofurans (rxn17445; conditional)
  requires: Formylmethanofuran--tetrahydromethanopterin N-formyltransferase (EC 2.3.1.101)
H2O + CO + 2 Oxidizedferredoxin <=> CO2 + 3 H+ + 2 Reducedferredoxin (rxn40505; conditional)
  requires: (CO dehydrogenase/acetyl-CoA synthase subunit alpha, CO dehydrogenase subcomplex (EC 1.2.7.4) AND CO dehydrogenase (ferredoxin)/acetyl-CoA synthase, CO dehydrogenase subunit (EC 1.2.7.4) AND CO dehydrogenase/acetyl-CoA synthase subunit epsilon, CO dehydrogenase subcomplex (EC 1.2.7.4) AND CO dehydrogenase iron-sulfur protein CooF (EC 1.2.7.4) AND Carbon monoxide dehydrogenase CooS subunit (EC 1.2.7.4)) OR Similar to carbon monoxide dehydrogenase CooS subunit OR Iron-sulfur protein clustered with CO dehydrogenase/acetyl-CoA synthase
H2O + Formyl-methanofurans + 2 Oxidizedferredoxin <=> CO2 + H+ + Methanofurans + 2 Reducedferredoxin (rxn46184; conditional)
  requires: Formylmethanofuran dehydrogenase subunit C (EC 1.2.99.5) AND Formylmethanofuran dehydrogenase (molybdenum) subunit C (EC 1.2.99.5) AND Formylmethanofuran dehydrogenase subunit A (EC 1.2.99.5) AND Formylmethanofuran dehydrogenase (tungsten) subunit C (EC 1.2.99.5) AND Formylmethanofuran dehydrogenase (tungsten) subunit D (EC 1.2.99.5) AND Formylmethanofuran dehydrogenase (molybdenum) subunit D (EC 1.2.99.5) AND Formylmethanofuran dehydrogenase subunit B (EC 1.2.99.5) AND Formylmethanofuran dehydrogenase subunit D (EC 1.2.99.5) AND Formylmethanofuran dehydrogenase (molybdenum) operon gene E AND Formylmethanofuran dehydrogenase (molybdenum) subunit B (EC 1.2.99.5) AND Formylmethanofuran dehydrogenase (tungsten) subunit B (EC 1.2.99.5)
H+ + Methanol + MTAC => H2O + METHYL-MTAC (rxn24606; conditional)
  requires: Methanol:corrinoid methyltransferase (EC 2.1.1.90) AND Methanol methyltransferase corrinoid protein
CoM + METHYL-MTAC <=> H+ + Methyl CoM + MTAC (rxn24607; conditional)
  requires: [Methyl-Co(III) methanol-specific corrinoid protein]:coenzyme M methyltransferase (EC 2.1.1.246) AND Methanol methyltransferase corrinoid protein
H+ + Methanamine + MtmC-Proteins => NH3 + Methylated-MtmC-Proteins (rxn24608; conditional)
  requires: methylamine---corrinoid protein Co-methyltransferase (EC 2.1.1.248) AND Monomethylamine methyltransferase corrinoid protein
CoM + Methylated-MtmC-Proteins <=> H+ + Methyl CoM + MtmC-Proteins (rxn24609; conditional)
  requires: [methyl-Co(III) methylamine-specific corrinoid protein]:coenzyme M methyltransferase (EC 2.1.1.247) AND Monomethylamine methyltransferase corrinoid protein
H+ + (CH3)2NH + MtbC-Proteins <=> Methanamine + Methylated-MtbC-Proteins (rxn24610; conditional)
  requires: Dimethylamine methyltransferase corrinoid protein AND dimethylamine---corrinoid protein Co-methyltransferase (EC 2.1.1.249)
CoM + Methylated-MtbC-Proteins <=> H+ + Methyl CoM + MtbC-Proteins (rxn24611; conditional)
  requires: Dimethylamine methyltransferase corrinoid protein AND [methyl-Co(III) methylamine-specific corrinoid protein]:coenzyme M methyltransferase (EC 2.1.1.247)
H+ + (CH3)3N + MttC-Proteins <=> (CH3)2NH + Methylated-MttC-Proteins (rxn24612; conditional)
  requires: ([Trimethylamine--corrinoid protein] Co-methyltransferase (EC 2.1.1.250) AND Trimethylamine methyltransferase corrinoid protein AND trimethylamine methyltransferase MttB) OR Trimethylamine methyltransferase family protein
CoM + Methylated-MttC-Proteins <=> H+ + Methyl CoM + MttC-Proteins (rxn24613; conditional)
  requires: [methyl-Co(III) methylamine-specific corrinoid protein]:coenzyme M methyltransferase (EC 2.1.1.247) AND Trimethylamine methyltransferase corrinoid protein
Fe+2 [extracellular] + OMP Cytochrome C (Ox) [cytosol] => Fe+3 [extracellular] + OMP Cytochrome C (Red) [cytosol] (rxn60857; conditional)
  requires: periplasmic decaheme cytochrome c, MtrA AND outer membrane protein, MtrB
OMP Cytochrome C (Red) + Cytochrome c3+ => OMP Cytochrome C (Ox) + Cytochrome c2+ (rxn60858; conditional)
  requires: Cytochrome c, class I
Cytochrome-cbb-ox + 2 Cytochrome c2+ => Cytochrome-cbb-red + 2 Cytochrome c3+ (rxn60859; conditional)
  requires: Cytochrome aa3-600 menaquinol oxidase subunit III AND Cytochrome aa3-600 menaquinol oxidase subunit II AND Cytochrome aa3-600 menaquinol oxidase subunit IV AND Cytochrome aa3-600 menaquinol oxidase subunit I
DsrC-disulfide-form + 2 Cytochrome c2+ + 2 H+ <=> DsrC-L-Cysteine + 2 Cytochrome c3+ (sul00004; conditional)
  requires: Sulfite reduction-associated complex DsrMKJOP protein DsrK (=HmeD) AND Sulfite reduction-associated complex DsrMKJOP iron-sulfur protein DsrO (=HmeA) AND Sulfite reduction-associated complex DsrMKJOP protein DsrP (= HmeB) AND Sulfite reduction-associated complex DsrMKJOP multiheme protein DsrJ (=HmeF) AND Sulfite reduction-associated complex DsrMKJOP protein DsrM (= HmeC)
L-Lactate + DsrC-disulfide-form => DsrC-L-Cysteine + Pyruvate (sul00008; conditional)
  requires: Predicted L-lactate dehydrogenase, hypothetical protein subunit YkgG AND Predicted L-lactate dehydrogenase, hypothetical protein subunit SO1518 AND Predicted L-lactate dehydrogenase, Iron-sulfur cluster-binding subunit YkgF AND Predicted L-lactate dehydrogenase, Fe-S oxidoreductase subunit YkgE
Sulfite + 3 DsrC-L-Cysteine => H2S + 3 DsrC-disulfide-form + 3 H2O (sul00003; conditional)
  requires: Dissimilatory sulfite reductase, alpha subunit (EC 1.8.99.5) AND Sulfur redox associated protein DsrC AND Dissimilatory sulfite reductase, beta subunit (EC 1.8.99.3) AND Dissimilatory sulfite reductase, gamma subunit (EC 1.8.99.3) AND Dissimilatory sulfite reductase, alpha subunit (EC 1.8.99.3) AND Dissimilatory sulfite reductase, beta subunit (EC 1.8.99.5)
2 Sulfite [cytosol] + Oxidizedferredoxin [cytosol] + 2 H+ [extracellular] + 2 AMP [cytosol] + 2 Cytochrome c3+ [cytosol] => 6 H+ [cytosol] + Reducedferredoxin [cytosol] + 2 APS [cytosol] + 2 Cytochrome c2+ [cytosol] (sul00002; conditional)
  requires: (Adenylylsulfate reductase alpha-subunit (EC 1.8.99.2) AND Adenylylsulfate reductase beta-subunit (EC 1.8.99.2)) OR (Anaerobic respiratory complex protein QmoA AND Anaerobic respiratory complex protein QmoB AND Anaerobic respiratory complex protein QmoC)
Formate [cytosol] + 2 Cytochrome c3+ [cytosol] => CO2 [cytosol] + H+ [extracellular] + 2 Cytochrome c2+ [cytosol] (sul00010; conditional)
  requires: Formate dehydrogenase alpha subunit (EC 1.2.1.2) AND Formate dehydrogenase H (EC 1.2.1.2) AND Formate dehydrogenase O alpha subunit (EC 1.2.1.2) AND Formate dehydrogenase O alpha subunit (EC 1.2.1.2) @ selenocysteine-containing AND formate dehydrogenase formation protein FdhE AND Formate dehydrogenase O beta subunit (EC 1.2.1.2) AND Formate dehydrogenase N beta subunit (EC 1.2.1.2)